Reactions and enzymes of one metabolic pathway
1. Man5GlcNAc3-[protein] + 2 H2O = Man3GlcNAc3-[protein] + 2 alpha-D-mannopyranose
   enzyme: mannosyl-oligosaccharide 1,3-1,6-alpha-mannosidase (EC 3.2.1.114) [Homo sapiens MAN2A1, MAN2A2; Mus musculus Man2a1, Man2a2; Arabidopsis thaliana GMII]
   note: natural substrates, protein
   ids: MetaCyc 3.2.1.114-RXN; BRENDA BR48179
2. UDP-N-acetyl-alpha-D-glucosamine + Man5(GlcNAc)2-[protein] (isomer 5A1,2) = H+ + Man5(GlcNAc)3-[protein] + UDP
   enzyme: alpha-1,3-mannosyl-glycoprotein 2-beta-N-acetylglucosaminyltransferase (EC 2.4.1.101) [Homo sapiens MGAT1; Mus musculus Mgat1; Arabidopsis thaliana GNTI]
   note: natural substrates, generic, protein
   ids: MetaCyc 2.4.1.101-RXN
3. UDP-N-acetyl-alpha-D-glucosamine + Man3(GlcNAc)3-[protein] = Man3(GlcNAc)4-[protein] + UDP + H+
   enzyme: alpha-1,6-mannosyl-glycoprotein 2-beta-N-acetylglucosaminyltransferase (EC 2.4.1.143) [Homo sapiens MGAT2; Mus musculus Mgat2; Arabidopsis thaliana GNT2]
   note: natural substrates, protein
   ids: MetaCyc 2.4.1.143-RXN
4. UDP-N-acetyl-alpha-D-glucosamine + beta-D-GlcNAc-(1rarr2)-alpha-D-Man-(1rarr3)-[alpha-D-Man-(1rarr6)]-[beta-D-Xyl-(1rarr2)]-beta-D-Man-(1rarr4)-beta-D-GlcNAc-(1rarr4)-beta-D-GlcNAc-N-Asn-[protein] = beta-D-GlcNAc-(1rarr2)-alpha-D-Man-(1rarr3)-[beta-D-GlcNAc-(1rarr2)-alpha-D-Man-(1rarr6)]-[beta-D-Xyl-(1rarr2)]-beta-D-Man-(1rarr4)-beta-D-GlcNAc-(1rarr4)-beta-D-GlcNAc}-N-Asn-[protein] + UDP + H+
   enzyme: alpha-1,6-mannosyl-glycoprotein 2-beta-N-acetylglucosaminyltransferase (EC 2.4.1.143) [Homo sapiens MGAT2; Mus musculus Mgat2; Arabidopsis thaliana GNT2]
   note: natural substrates, protein
   ids: MetaCyc RXN-19008
5. UDP-alpha-D-xylose + Man3(GlcNAc)3-[protein] = beta-D-GlcNAc-(1rarr2)-alpha-D-Man-(1rarr3)-[alpha-D-Man-(1rarr6)]-[beta-D-Xyl-(1rarr2)]-beta-D-Man-(1rarr4)-beta-D-GlcNAc-(1rarr4)-beta-D-GlcNAc-N-Asn-[protein] + UDP + H+
   enzyme: glycoprotein 2-beta-D-xylosyltransferase (EC 2.4.2.38) [Arabidopsis thaliana XYLT]
   note: natural substrates, protein
   ids: MetaCyc RXN-19007
6. UDP-alpha-D-xylose + Man3(GlcNAc)4-[protein] = beta-D-GlcNAc-(1rarr2)-alpha-D-Man-(1rarr3)-[beta-D-GlcNAc-(1rarr2)-alpha-D-Man-(1rarr6)]-[beta-D-Xyl-(1rarr2)]-beta-D-Man-(1rarr4)-beta-D-GlcNAc-(1rarr4)-beta-D-GlcNAc}-N-Asn-[protein] + H+ + UDP
   enzyme: glycoprotein 2-beta-D-xylosyltransferase (EC 2.4.2.38) [Arabidopsis thaliana XYLT]
   note: natural substrates, protein
   ids: MetaCyc 2.4.2.38-RXN
7. UDP-alpha-D-xylose + Man5(GlcNAc)3-[protein] = beta-D-GlcNAc-(1rarr2)-alpha-D-Man-(1rarr3)-[alpha-D-Man-(1rarr3)-[alpha-D-Man-(1rarr6)]-alpha-D-Man-(1rarr6)]-[beta-D-Xyl-(1rarr2)]-beta-D-Man-(1rarr4)-beta-D-GlcNAc-(1rarr4)-alpha-D-GlcNAc-N-Asn-[protein] + H+ + UDP
   enzyme: glycoprotein 2-beta-D-xylosyltransferase (EC 2.4.2.38) [Arabidopsis thaliana XYLT]
   note: natural substrates, protein
   ids: MetaCyc RXN-19005
8. GDP-beta-L-fucose + beta-D-GlcNAc-(1rarr2)-alpha-D-Man-(1rarr3)-[beta-D-GlcNAc-(1rarr2)-alpha-D-Man-(1rarr6)]-[beta-D-Xyl-(1rarr2)]-beta-D-Man-(1rarr4)-beta-D-GlcNAc-(1rarr4)-beta-D-GlcNAc}-N-Asn-[protein] = beta-D-GlcNAc-(1rarr2)-alpha-D-Man-(1rarr3)-[beta-D-GlcNAc-(1rarr2)-alpha-D-Man-(1rarr6)]-[beta-D-Xyl-(1rarr2)]-beta-D-Man-(1rarr4)-beta-D-GlcNAc-(1rarr4)-[alpha-L-Fuc-(1rarr3)]-beta-D-GlcNAc}-N-Asn-[protein] + H+ + GDP
   enzyme: glycoprotein 3-alpha-L-fucosyltransferase (EC 2.4.1.214) [Arabidopsis thaliana FUT11]
   note: natural substrates, protein
   ids: MetaCyc RXN-19009
9. GDP-beta-L-fucose + beta-D-Gal-(1rarr3)-beta-D-GlcNAc-(1rarr2)-alpha-D-Man-(1rarr3)-[beta-D-Gal-(1rarr3)-beta-D-GlcNAc-(1rarr2)-alpha-D-Man-(1rarr6)]-[beta-D-Xyl-(1rarr2)]-beta-D-Man-(1rarr4)-beta-D-GlcNAc-(1rarr4)-[alpha-L-Fuc-(1rarr3)]-beta-D-GlcNAc-N-Asn-[protein] = beta-D-Gal-(1rarr3)-[alpha-L-Fuc-(1rarr4)]-beta-D-GlcNAc-(1rarr2)-alpha-D-Man-(1rarr3)-[beta-D-Gal-(1rarr3)-[alpha-L-Fuc-(1rarr4)]-beta-D-GlcNAc-(1rarr2)-alpha-D-Man-(1rarr6)]-[beta-D-Xyl-(1rarr2)]-beta-D-Man-(1rarr4)-beta-D-GlcNAc-(1rarr4)-[alpha-L-Fuc-(1rarr3)]-beta-D-GlcNAc-N-Asn-[protein] + GDP + H+
   enzyme: 3-galactosyl-N-acetylglucosaminide 4-alpha-L-fucosyltransferase (EC 2.4.1.65) [Homo sapiens FUT3, FUT5]
   note: natural substrates, protein
   ids: MetaCyc RXN-19011
10. UDP-alpha-D-galactose + beta-D-GlcNAc-(1rarr2)-alpha-D-Man-(1rarr3)-[beta-D-GlcNAc-(1rarr2)-alpha-D-Man-(1rarr6)]-[beta-D-Xyl-(1rarr2)]-beta-D-Man-(1rarr4)-beta-D-GlcNAc-(1rarr4)-[alpha-L-Fuc-(1rarr3)]-beta-D-GlcNAc}-N-Asn-[protein] = beta-D-Gal-(1rarr3)-beta-D-GlcNAc-(1rarr2)-alpha-D-Man-(1rarr3)-[beta-D-Gal-(1rarr3)-beta-D-GlcNAc-(1rarr2)-alpha-D-Man-(1rarr6)]-[beta-D-Xyl-(1rarr2)]-beta-D-Man-(1rarr4)-beta-D-GlcNAc-(1rarr4)-[alpha-L-Fuc-(1rarr3)]-beta-D-GlcNAc-N-Asn-[protein] + UDP + H+
   enzyme: N-acetyl-beta-D-glucosaminide beta-(1,3)-galactosyltransferase (EC 2.4.1.86) [Homo sapiens B3GALT1, B3GALT2; Mus musculus B3galt1, B3galt2]
   note: natural substrates, protein
   ids: MetaCyc RXN-19010
11. beta-D-GlcNAc-(1rarr2)-alpha-D-Man-(1rarr3)-[alpha-D-Man-(1rarr3)-[alpha-D-Man-(1rarr6)]-alpha-D-Man-(1rarr6)]-[beta-D-Xyl-(1rarr2)]-beta-D-Man-(1rarr4)-beta-D-GlcNAc-(1rarr4)-alpha-D-GlcNAc-N-Asn-[protein] + H2O = beta-D-GlcNAc-(1rarr2)-alpha-D-Man-(1rarr3)-[alpha-D-Man-(1rarr6)]-[beta-D-Xyl-(1rarr2)]-beta-D-Man-(1rarr4)-beta-D-GlcNAc-(1rarr4)-beta-D-GlcNAc-N-Asn-[protein] + D-mannopyranose
   enzyme: mannosyl-oligosaccharide 1,3-1,6-alpha-mannosidase (EC 3.2.1.114) [Homo sapiens MAN2A1, MAN2A2; Mus musculus Man2a1, Man2a2; Arabidopsis thaliana GMII]
   note: natural substrates, protein
   ids: MetaCyc RXN-19006
Gene names in square brackets are Swiss-Prot proteins with that EC number.

Pathway: complex N-linked glycan biosynthesis (plants) (MetaCyc pathway; reactions matched in BKMS-react)